# Lipid phosphate phosphatases
Class: enzyme

Members:
Lipin1: LPIN1 (lipin 1)
Lipin2: LPIN2 (lipin 2)
Lipin3: LPIN3 (lipin 3)
PPA2A: PLPP1 (phospholipid phosphatase 1)
PPA2B: PLPP3 (phospholipid phosphatase 3)
PPA3A: PLPP2 (phospholipid phosphatase 2)
phosphatase and tensin homolog: PTEN (phosphatase and tensin homolog)